Different effects of gut- and brain-derived serotonin on the osteoblast
The two faces of serotonin in bone biology. Patricia Ducy, et al. J Cell Biol. 2010 Oct 4;191(1):7-13. PMC2953449, F3

The different effects of gut- and brain-derived serotonin on the osteoblast. The free circulating form of gut-derived serotonin directly signals to the osteoblast by binding to the Htr1b receptor. This binding inhibits the phosphorylation of CREB by PKA, leading to decreased expression of Cyclin (Cyc) genes and decreased osteoblast proliferation. As a result, bone formation is slowed down. In contrast, serotonergic neurons of the dorsal raphe (DR) signal to VMH neurons via the Htr2c receptor to inhibit the synthesis of epinephrine and thereby decrease sympathetic tone. This decrease is relayed in osteoblasts by decreased signaling via the β2 adrenergic receptor (Adrβ2), which negatively controls osteoblast proliferation via a molecular clock gene/cyclinD1 (Cyc D1) cascade and positively regulates bone resorption via activation of a PKA/ATF4-dependent pathway, leading to increased synthesis of Rankl, an activator of osteoclast differentiation and function. The inhibition of sympathetic activity by brain-derived serotonin thus results in increased formation and decreased resorption. Solid lines, direct actions; broken lines, indirect mechanisms.

Possible Homo sapiens genes, matched automatically to the figure's text: HTR2C, HTR1B, ADRB2, CLOCK, ATF4
Possible Mus musculus genes, matched automatically to the figure's text: Htr2c, Htr1b, Adrb2, Clock, Atf4
